EC 4.1.1.112: oxaloacetate decarboxylase (BRENDA) (part 1 of 2)
BRENDA pathways: 3-phenylpropionate degradation; gluconeogenesis; isoleucine metabolism
KEGG pathways: C5-Branched dibasic acid metabolism; Microbial metabolism in diverse environments; Pyruvate metabolism; Tyrosine metabolism
MetaCyc pathways: 5-nitroanthranilate degradation; L-isoleucine biosynthesis III; gentisate degradation I; methylgallate degradation; protocatechuate degradation I (meta-cleavage pathway); syringate degradation

Protein in Vibrio cholerae serotype O1: studied in [Dahinden 2005b, Studer 2007, Balsera 2011, Granjon 2010, Lietzan 2014]
Reaction and mechanism in Vibrio cholerae serotype O1: oxaloacetate = pyruvate + CO2 (catalytic mechanism, overview. Carboxybiotin transits to the membrane-bound beta-subunit where it is decarboxylated to biotin and CO2 in a reaction that consumes a periplasmic proton and is coupled to Na+ translocation from the cytoplasm to the periplasm. The reaction is initiated by the enzyme-catalyzed decarboxylation of oxaloacetate in the carboxyltransferase domain of the alpha-subunit, yielding pyruvate and carboxybiotin. Subsequently, the C-terminal biotin carboxyl carrier protein domain on the alpha-subunit translocates to the beta-subunit where its decarboxylation is coupled to Na+ translocation. The OADC pump is reversible: at high concentrations of extracellular Na+, the pump will couple the downhill movement of Na+ into the cytosol with the carboxylation of pyruvate, to form oxaloacetate) [Lietzan 2014]
Natural substrates and products in Vibrio cholerae serotype O1: decarboxylation and sodium transport by the biotin-dependent oxaloacetate decarboxylase complex, overview [Lietzan 2014]; Oxaloacetate -> Pyruvate + CO2 [Lietzan 2014]
Substrates and products in Vibrio cholerae serotype O1: Oxaloacetate <=> Pyruvate + CO2 [Studer 2007]; Oxaloacetate -> Pyruvate + CO2 [Balsera 2011, Granjon 2010]
Cofactors in Vibrio cholerae serotype O1: biotin [Balsera 2011]; biotin (dependent on, the enzyme utilizes a carboxyltransferase domain to catalyze the biotin-dependent decarboxylation of oxaloacetate) [Lietzan 2014]
Metals and ions in Vibrio cholerae serotype O1: Zn2+ (active site metal ion, 2 mol Zn2+ per mol enzyme) [Studer 2007]; Zn2+ subunit Oad-gamma contains a Zn(II)-bound metal [Balsera 2011]; Zn2+ (the gamma subunit contains zinc) [Granjon 2010]; Zn2+ (bound at the gamma-subunit, coordinated by several residues at the hydrophilic C-terminus) [Lietzan 2014]
Inhibitors (-) in Vibrio cholerae serotype O1: NaCl (OAD tertiary structure is sensitive to the presence of NaCl) [Granjon 2010]; oxomalonate (competitive inhibitor of OAD with respect to oxaloacetate) [Granjon 2010]
Function in Vibrio cholerae serotype O1: metabolism (OAD of Vibrio cholerae catalyses a key step in citrate fermentation, converting the chemical energy of the decarboxylation reaction into an electrochemical gradient of Na+ ions across the membrane, which drives endergonic membrane reactions such as ATP synthesis, transport and motility) [Granjon 2010]; evolution (the enzyme belongs to the class II decarboxylases of the biotin-dependent enzyme family. Class II enzymes facilitate sodium transport from the cytoplasm to the periplasm in some archaea and anaerobic bacteria) [Lietzan 2014]; oxaloacetate decarboxylase complex structure, modeling, overview. The gamma-subunit is essential for the overall stability of the complex, and likely serves as an anchor to hold the alpha- and beta-subunits in place. The gamma-subunit significantly accelerates the rate of oxaloacetate decarboxylation in the alpha-subunit, which correlates with the coordination of a Zn2+ metal ion by several residues at the hydrophilic C-terminus. The 65 kDa hydrophilic alpha-subunit consists of an N-terminal carboxyltransferase domain connected to a C-terminal biotin carboxyl carrier protein domain. The 45 kDa beta-subunit is an integral membrane protein with nine transmembrane segments, which serves to couple the decarboxylation of carboxybiotin to the translocation of Na+ from the cytoplasm to the periplasm. The small 9 kDa gamma-subunit is an integral membrane protein with a single membrane-spanning helix at the N-terminus, followed by a hydrophilic C-terminal domain which interacts with the alpha-subunit. The gamma-subunit is essential for the overall stability of the complex, and likely serves as an anchor to hold the alpha- and beta-subunits in place [Lietzan 2014]
Localisation in Vibrio cholerae serotype O1: cytosol [Studer 2007]; membrane [Granjon 2010]; membrane (membrane-bound oxaloacetate decarboxylase complex, the alpha-subunit is a peripheral membrane protein on the cytosolic side of the membrane, where it associates with beta- and gamma-subunits that are embedded in the membrane. The beta-subunit is an integral membrane protein with nine transmembrane segments. The small gamma-subunit is an integral membrane protein with a single membrane-spanning helix at the N-terminus) [Lietzan 2014]
Variants in Vibrio cholerae serotype O1: C148A (74% activity of the wild type enzyme) [Studer 2007]; C148S (54% activity of the wild type enzyme) [Studer 2007]; D17A (inactive) [Studer 2007]; H207I (inactive) [Studer 2007]; H209I (inactive) [Studer 2007]; K178I (inactive) [Studer 2007]; K178R (inactive) [Studer 2007]; M180I (16% activity of the wild type enzyme) [Studer 2007]; Q20L (inactive) [Studer 2007]; R16I (inactive) [Studer 2007]
Subunits in Vibrio cholerae serotype O1: the alpha-subunit binds the gamma-subunit with a distinct association domain which is flanked on both sides with proline- and alanine-rich linker peptides [Dahinden 2005b]; homodimer (2 * 51000, gel filtration) [Studer 2007]; heterotrimer OAD contains three different subunits: Oad-alpha, a biotinylated extrinsic protein that catalyzes the alpha-ketodecarboxylation of oxaloacetate; Oad-gamma, a structural bitopic membrane protein whose cytosolic tail (named as Oad-gamma’) binds tightly to Oad-alpha, and Oad-beta, a multispan transmembrane-alpha-helical protein that constitutes the Na+-channel [Balsera 2011]; heterotrimer [Granjon 2010]; tetramer (the enzyme consists of alpha-, beta-, and gamma-subunits as well as a biotin carboxyl carrier protein domain. The about 65 kDa hydrophilic alpha-subunit consists of an N-terminal carboxyltransferase domain connected to a C-terminal biotin carboxyl carrier protein domain. The about 45 kDa beta-subunit is an integral membrane protein with nine transmembrane segments, which serves to couple the decarboxylation of carboxybiotin to the translocation of Na+ from the cytoplasm to the periplasm. the site of interaction with the gamma-subunit in Vibrio cholerae OADC is located in an intervening region between the carboxyltransferase and biotin carboxyl carrier protein domains of the alpha-subunit, termed the association domain. Tetramerization of alpha-OADC is mediated by an interaction between the association domain of the alpha-subunit and the cytosolic portion of the gamma-subunit in a manner. A biotin binding pocket, termed the exo-binding site, is located at the interface between the association domain and the carboxyltransferase domain. The interaction is facilitated by the tetramerization of alpha-OADC through interactions between the association domain and the the cytosolic portion of the gamma-subunit, which maintain two of the four alpha-OADC molecules in close proximity to the membrane-bound beta-subunit) [Lietzan 2014]
Molecular weight in Vibrio cholerae serotype O1: 51000 Da (2 * 51000, gel filtration) [Studer 2007]; 98300 Da (static light scattering) [Studer 2007]; 102000 Da (gel filtration) [Studer 2007]; 530000 the most prominent band at 530 kDa is likely composed of a tetrameric Oad-alpha/gamma plus a dimeric (or tetrameric) Oad-beta subunit, SDS-PAGE [Balsera 2011]
Crystal structure in Vibrio cholerae serotype O1: sitting drop vapour diffusion method using 0.1 M sodium cacodylate (pH 6.5), 0.2 M (NH4)2SO4, 5% (v/v) glycerol and 25% (w/v) PEG 8000 [Studer 2007]
Cloning in Vibrio cholerae serotype O1: when subunit alpha-2 of oxaloacetate decarboxylase OAD-2 and the C-terminal domain of gamma-2 are synthesized together in Escherichia coli they form a complex that is stable at neutral pH and dissociates at pH-values below 5.0 [Dahinden 2005b]; expressed in Escherichia coli strain C43(DE3) [Studer 2007]; expressed in Escherichia coli Rosetta (C43) cells [Balsera 2011]; expressed in Escherichia coli C43(DE3) cells [Granjon 2010]
Purification in Vibrio cholerae serotype O1: Ni2+-NTA-agarose column chromatography [Studer 2007]; avidin-Sepharose column chromatography [Granjon 2010]
Names used in Vibrio cholerae serotype O1: oxaloacetate decarboxylase Na+ pump OAD-1 [Dahinden 2005b]; oxaloacetate decarboxylase Na+ pump OAD-2 [Dahinden 2005b]; oxaloacetate carboxylase Na+ pump (membrane-bound multiprotein complex that couples oxaloacetate decarboxylation to sodium ion transport across the membrane) [Studer 2007]; OAD [Balsera 2011, Granjon 2010]; OADC [Lietzan 2014]

Protein in Corynebacterium glutamicum: studied in [Jetten 1995, Ran 2011]; strain ATCC 13032 [Klaffl 2010]
Natural substrates and products in Corynebacterium glutamicum: oxaloacetate -> ? [Jetten 1995]
Substrates and products in Corynebacterium glutamicum: Oxaloacetate -> Pyruvate + CO2 [Jetten 1995, Ran 2011]; Oxaloacetate => Pyruvate + CO2 [Klaffl 2010]
Cofactors in Corynebacterium glutamicum: biotin (not) [Jetten 1995]
Metals and ions in Corynebacterium glutamicum: Mn2+ (Km: 1.2 mM) [Jetten 1995]; Mn2+ (required, can be substituted by Mg2+, Co2+, Ni2+, Ca2+) [Jetten 1995]
Inhibitors (-) in Corynebacterium glutamicum: ADP (Ki: 1.2 mM) [Jetten 1995]; Avidin (not) [Jetten 1995]; coenzyme A (Ki: 2.4 mM) [Jetten 1995]; Cu2+ (Ki: 0.2 mM) [Jetten 1995]; succinate [Jetten 1995]; Zn2+ (Ki: 0.8 mM) [Jetten 1995]; no effect is observed after addition of ADP (2.4 mM), GDP (3.6 mM), or succinate (5.6 mM) or after addition of phosphoenolpyruvate, L-fructose-6-phosphate, L-fructose-1,6-bisphosphate, L-malate, acetate, citrate, fumarate, L-aspartate, or acetyl coenzyme A (5 mM each) [Klaffl 2010]
Ki in Corynebacterium glutamicum: 0.2 mM for Cu2+ [Jetten 1995]; 0.8 mM for Zn2+ [Jetten 1995]; 2.4 mM for coenzyme A [Jetten 1995]
KM in Corynebacterium glutamicum: 2.1 mM for oxaloacetate [Jetten 1995]; 1.39 mM for oxaloacetate (in 100 mM Tris-HCl (pH 7.3), 10 mM MgCl2, 2.5 mM EDTA, at 30°C) [Klaffl 2010]
kcat in Corynebacterium glutamicum: 104 s-1 for oxaloacetate (in 100 mM Tris-HCl (pH 7.3), 10 mM MgCl2, 2.5 mM EDTA, at 30°C) [Klaffl 2010]
Specific activity in Corynebacterium glutamicum: strain-dependend [Jetten 1995]; 158 µmol/min/mg [Jetten 1995]
Function in Corynebacterium glutamicum: malfunction (inactivation of the odx gene does not improve L-lysine production) [Klaffl 2010]
Localisation in Corynebacterium glutamicum: soluble [Klaffl 2010]
Subunits in Corynebacterium glutamicum: tetramer (4 * 31700, SDS-PAGE) [Jetten 1995]; homodimer (2 * 29000, gel filtration) [Klaffl 2010]
Molecular weight in Corynebacterium glutamicum: 31700 Da (4 * 31700, SDS-PAGE) [Jetten 1995]; 118000 Da (gel filtration) [Jetten 1995]; 29000 Da (2 * 29000, gel filtration) [Klaffl 2010]; 32000 Da (monomer, SDS-PAGE) [Klaffl 2010]; 62100 Da (native enzyme, gel filtration) [Klaffl 2010]
pH optimum in Corynebacterium glutamicum: 7-7.5 [Jetten 1995]
Storage in Corynebacterium glutamicum: -20°C, potassium phosphate buffer, pH 7, 50% glycerol, 2 month [Jetten 1995]
Crystal structure in Corynebacterium glutamicum: hanging drop vapor diffusion method, using 0.2 M MgCl2, 0.1 M Bis-Tris pH 6.0, 25% (w/v) polyethylene glycol 3350 [Ran 2011]
Cloning in Corynebacterium glutamicum: expressed in Escherichia coli C43 (DE3) cells [Ran 2011]
Purification in Corynebacterium glutamicum: ammonium sulfate precipitation, HiPrep column chromatography, Mono Q column chromatography, and Superdex-200 gel filtration [Klaffl 2010]; Ni-NTA column chromatography and Superdex G-200 gel filtration [Ran 2011]
Application in Corynebacterium glutamicum: synthesis (optimization of oxaloacetate may increase lysine productivity of commercially used strains) [Jetten 1995]
Names used in Corynebacterium glutamicum: ODx [Klaffl 2010]; Cg1458 protein [Ran 2011]

Protein in Homo sapiens: studied in [Dharmarajan 2008]; FAHD1 (Q6P587) [Pircher 2015, Weiss 2018]
Natural substrates and products in Homo sapiens: fumarylpyruvate + H2O -> fumarate + pyruvate + H+ [Pircher 2015]; oxaloacetate + H+ -> pyruvate + CO2 [Pircher 2015]
Substrates and products in Homo sapiens: Oxaloacetate -> Pyruvate + CO2 [Dharmarajan 2008]; Oxaloacetate -> Pyruvate + CO2 (bi-functional enzyme displaying both acylpyruvate hydrolase and oxaloacetate decarboxylase activity) [Weiss 2018]
Metals and ions in Homo sapiens: Mg2+ [Weiss 2018]
Inhibitors (-) in Homo sapiens: oxalate (potent competitive inhibition) [Pircher 2015]; oxalate (competitive inhibitor) [Weiss 2018]
Ki in Homo sapiens: 0.001 mM for oxalate (at pH 7.4 and 25°C) [Pircher 2015]
KM in Homo sapiens: 0.0003 mM for oxaloacetate (wild-type, Vmax = 4 micromol/min/mg) [Dharmarajan 2008]; 0.0003 mM for oxaloacetate (Y235A mutant, Vmax = 0.2 micromol/min/mg. In the presence of GDP) [Dharmarajan 2008]; 0.0003 mM for oxaloacetate (Y235F mutant, Vmax = 2 micromol/min/mg) [Dharmarajan 2008]; 0.0003 mM for oxaloacetate (Y235S mutant, Vmax = 0.1 micromol/min/mg. In the presence of GDP) [Dharmarajan 2008]; 0.0004 mM for oxaloacetate (wild-type, Vmax = 3 micromol/min/mg. In the presence of GDP) [Dharmarajan 2008]; 0.0004 mM for oxaloacetate (Y235F mutant, Vmax = 3 micromol/min/mg. In the presence of GDP) [Dharmarajan 2008]; 0.032 mM for oxaloacetate (at pH 7.4 and 25°C) [Pircher 2015]; 20.7 mM for oxaloacetate (pH 7.4, 25°C, wild-type enzyme) [Weiss 2018]
Function in Homo sapiens: metabolism (the enzyme is important for mitochondrial function. It acts antagonistically to pyruvate carboxylase, a key metabolic enzyme) [Weiss 2018]
Localisation in Homo sapiens: cytosol [Dharmarajan 2008]; mitochondrion [Weiss 2018]
Variants in Homo sapiens: Y235A (site-directed mutagenesis) [Dharmarajan 2008]; Y235F (site-directed mutagenesis) [Dharmarajan 2008]; Y235S (site-directed mutagenesis) [Dharmarajan 2008]; D102A/R106A (the mutant shows about 3% of wild type activity) [Pircher 2015]; E33A (the mutant shows about 40% of wild type activity) [Pircher 2015]; H30A (the mutant shows about 20% of wild type activity) [Pircher 2015]; E33A (significant reduction in oxaloacetate decarboxylase activity and complete abrogation of the acylpyruvate hydrolase activity) [Weiss 2018]; H30A (significant reduction in oxaloacetate decarboxylase activity and complete abrogation of the acylpyruvate hydrolase activity) [Weiss 2018]; K123A (oxaloacetate decarboxylase activity and acylpyruvate hydrolase activity are abolished) [Weiss 2018]; mutation of amino acids H30, E33 and K123 each had discernible influence on the acylpyruvate hydrolase and/or oxaloacetate decarboxylase activity of FAHD1, suggesting distinct catalytic mechanisms for both activities [Weiss 2018]
Subunits in Homo sapiens: homodimer (2 * 29000, SDS-PAGE) [Pircher 2015]
Crystal structure in Homo sapiens: hanging drop vapor diffusion method at 18°C, crystal structure of the enzyme (FAHD1) protein in complex with its cofactor Mg2+, cocrystallization with oxalate and high resolution for the enzyme (FAHD1) in complex with oxalate [Weiss 2018]
Cloning in Homo sapiens: expressed in Mus musculus [Pircher 2015]; expression in BL21(DE3) Escherichia coli LysS cells [Weiss 2018]
Names used in Homo sapiens: OAD [Dharmarajan 2008]; oxaloacetate decarboxylase [Dharmarajan 2008]; FAH domain-containing protein 1 [Pircher 2015, Weiss 2018]; FAHD1 [Pircher 2015, Weiss 2018]; fumarylacetoacetate hydrolase domain-containing protein 1 [Pircher 2015]; ODx [Pircher 2015]

Protein in Enterococcus faecalis: strain ATCC 29212 [Blancato 2008]; EF_3316 (Q82YW6) [Espariz 2011]; genes oadA, oadB, oadC, and oadD [Repizo 2013]
Natural substrates and products in Enterococcus faecalis: Oxaloacetate -> Pyruvate + CO2 [Repizo 2013]
Substrates and products in Enterococcus faecalis: Oxaloacetate -> Pyruvate + CO2 [Blancato 2008, Espariz 2011]
Cofactors in Enterococcus faecalis: no nicotinamide cofactors required [Espariz 2011]
Metals and ions in Enterococcus faecalis: Mn2+ (the enzyme is dependent on divalent metal ions with 100% activity at 20 mM Mn2+) [Espariz 2011]
Activators (+) in Enterococcus faecalis: citrate (expression is induced by citrate) [Blancato 2008]
Inhibitors (-) in Enterococcus faecalis: ADP (78% residual activity at 0.25 mM) [Espariz 2011]; ATP (37% residual activity at 1 mM) [Espariz 2011]; citrate (74% residual activity at 2 mM) [Espariz 2011]; EDTA (complete inhibition at 2 mM) [Espariz 2011]; malate (65% residual activity at 2 mM) [Espariz 2011]; malonate (26% residual activity at 2 mM) [Espariz 2011]; not inhibited by succinate [Espariz 2011]; NAD+ (40% residual activity at 0.25 mM) [Espariz 2011]; NADH (53% residual activity at 0.25 mM) [Espariz 2011]; oxalate (14% residual activity at 2 mM) [Espariz 2011]
KM in Enterococcus faecalis: 0.62 mM for oxaloacetate (calculated value at pH 4.5, temperature not specified in the publication) [Espariz 2011]
kcat in Enterococcus faecalis: 11.2 s-1 for oxaloacetate (calculated value at pH 4.5, temperature not specified in the publication) [Espariz 2011]
kcat/KM in Enterococcus faecalis: 22.3 mM-1 s-1 for oxaloacetate (calculated value at pH 4.5, temperature not specified in the publication) [Espariz 2011]
Function in Enterococcus faecalis: malfunction (the citrate fermentation phenotype is not affected by citM deletion) [Espariz 2011]; metabolism (CitM is not required for efficient citrate utilization) [Espariz 2011]; physiological function (presence of the membrane-bound Ef-B subunit is required for full alkalinization of the internal medium of Enterococcus faecalis cells during citrate fermentation) [Repizo 2013]
Localisation in Enterococcus faecalis: soluble [Blancato 2008]; cytoplasm (subunits Ef-A, Ef-D, and Ef-H form a cytoplasmic soluble complex, Ef-AHD, which is also associated with the membrane) [Repizo 2013]; membrane (Ef-B is a membrane-bound subunit, while subunits Ef-A, Ef-D, and Ef-H form a cytoplasmic soluble complex, Ef-AHD, which is also associated with the membrane) [Repizo 2013]
Variants in Enterococcus faecalis: oadA, oadB, and oadD deletion mutants are constructed, while an oadH mutant strain cannot be obtained in spite of using different genetic strategies [Repizo 2013]
Subunits in Enterococcus faecalis: tetramer (the enzyme is constituted of four subunits: catalytic subunit OadA (termed Ef-A), membrane pump Ef-B, biotin acceptor protein Ef-D, and subunit Ef-H. Subunits Ef-A, Ef-D, and Ef-H form a cytoplasmic soluble complex, Ef-AHD, which is also associated with the membrane. The Ef-H subunit is involved in the cytoplasmic Ef-AHD complex formation. Analysis of subunit interactions and complex formation, overview) [Repizo 2013]
pH optimum in Enterococcus faecalis: 4.5 [Espariz 2011]
pH range in Enterococcus faecalis: 3.5-5 [Espariz 2011]
Cloning in Enterococcus faecalis: expressed in Escherichia coli BL21(DE3) cells [Espariz 2011]; expression of gene oadH as maltose-binding protein fusion protein in Escherichia coli, genes oadA-oadD, expression of recombinant His-tagged subunits in Escherichia coli strain BL21(DE3) [Repizo 2013]
Purification in Enterococcus faecalis: Ni2+-bounded affinity column chromatography [Espariz 2011]; recombinnat maltose-binding protein fusion protein OadH from Escherichia coli by amylase affinity chromatography, recombinant His-tagged subunits from Escherichia coli strain BL21(DE3) by nickel affinity chromatography [Repizo 2013]
Names used in Enterococcus faecalis: CitM [Blancato 2008, Espariz 2011]; OAD [Espariz 2011, Repizo 2013]

Protein in Pseudomonas stutzeri: studied in [Labrou 1999]
Substrates and products in Pseudomonas stutzeri: no substrate: phosphoenolpyruvate [Labrou 1999]; Oxaloacetate -> Pyruvate + CO2 [Labrou 1999]
Metals and ions in Pseudomonas stutzeri: Mg2+ (or Mn2+, absolutely required, Km-value 0.08 mM) [Labrou 1999]; Mn2+ (or Mg2+, absolutely required, Km-value 0.02 mM, inhibitory above 0.46 mM) [Labrou 1999]
Inhibitors (-) in Pseudomonas stutzeri: acetic acid (noncompetitive) [Labrou 1999]; ADP (competitive) [Labrou 1999]; azide (2 mM, 20% inhibition) [Labrou 1999]; Cu2+ (2 mM, 45% inhibition) [Labrou 1999]; EDTA (2 mM, 100% inhibition) [Labrou 1999]; hydrogencarbonate [Labrou 1999]; malic acid (competitive) [Labrou 1999]; Mn2+ (inhibitory above 0.46 mM) [Labrou 1999]; N-ethylmaleimide (2 mM, 14% inhibition) [Labrou 1999]; oxalic acid (competitive) [Labrou 1999]; p-chloromercuribenzoate (2 mM, 62% inhibition) [Labrou 1999]; phosphoenolpyruvate (competitive) [Labrou 1999]; pyruvate [Labrou 1999]
Ki in Pseudomonas stutzeri: 0.6 mM for oxalic acid (pH 8.0, 25°C) [Labrou 1999]; 2.1 mM for pyruvate (pH 8.0, 25°C) [Labrou 1999]; 2.2 mM for hydrogencarbonate (pH 8.0, 25°C) [Labrou 1999]; 2.5 mM for Mn2+ (pH 8.0, 25°C) [Labrou 1999]; 5.1 mM for ADP (pH 8.0, 25°C) [Labrou 1999]; 7.8 mM for phosphoenolpyruvate (pH 8.0, 25°C) [Labrou 1999]; 18.4 mM for acetic acid (pH 8.0, 25°C) [Labrou 1999]; 21.4 mM for malic acid (pH 8.0, 25°C) [Labrou 1999]
KM in Pseudomonas stutzeri: 2.1 mM for oxaloacetate (pH 8.0, 25°C) [Labrou 1999]
Specific activity in Pseudomonas stutzeri: 319 µmol/min/mg (pH 8.0, 25°C) [Labrou 1999]
Subunits in Pseudomonas stutzeri: monomer (1 * 63000, SDS-PAGE) [Labrou 1999]
Molecular weight in Pseudomonas stutzeri: 63000 Da (gel filtration) [Labrou 1999]
pH range in Pseudomonas stutzeri: 6.5-9.5 [Labrou 1999]
Storage in Pseudomonas stutzeri: 25°C, 50 mM triethanolamine/HCl, pH 7.0, 5 days, almost complete inactivation, presence of 1 mM Mn2+ and 50% v/v glycerol stabilize [Labrou 1999]
Names used in Pseudomonas stutzeri: OXAD [Labrou 1999]

Protein in Lactococcus lactis: CRL264 [Sender 2004]; subspecies Lactococcus lactis lactis, strain IL1403 [Augagneur 2008]
Substrates and products in Lactococcus lactis: Oxaloacetate => Pyruvate + CO2 [Sender 2004]; Oxaloacetate -> Pyruvate + CO2 [Augagneur 2008]
Metals and ions in Lactococcus lactis: Mg2+ (activates) [Sender 2004]; Mn2+ (dependent on, maximal activity in presence of 10 mM Mn2+) [Sender 2004]; Ni2+ (activates) [Sender 2004]
Inhibitors (-) in Lactococcus lactis: 2-oxoglutarate (2 mM inhibitor in presence of 10 mM Mn2+, 11% inhibition) [Sender 2004]; Ca2+ (2 mM inhibitor in presence of 1 mM Mn2+, 30% inhibition) [Sender 2004]; citrate (0.5 mM inhibitor or 2 mM inhibitor in presence of 10 mM Mn2+, 24% inhibition) [Sender 2004]; Cu2+ (0.5 mM inhibitor in presence of 1 mM Mn2+, complete inhibition) [Sender 2004]; EDTA (10 mM, complete inhibition) [Sender 2004]; fumarate (2 mM inhibitor in presence of 10 mM Mn2+, 21% inhibition) [Sender 2004]; malate (2 mM inhibitor in presence of 10 mM Mn2+, 54% inhibition) [Sender 2004]; malonate (0.5 mM inhibitor in presence of 10 mM Mn2+, 84% inhibition) [Sender 2004]; NAD+ (2 mM inhibitor in presence of 10 mM Mn2+, complete inhibition) [Sender 2004]; NADH (2 mM inhibitor in presence of 10 mM Mn2+, complete inhibition) [Sender 2004]; Ni2+ (2 mM inhibitor in presence of 1 mM Mn2+, 40% inhibition) [Sender 2004]; oxalate (0.5 mM inhibitor in presence of 10 mM Mn2+, 80% inhibition) [Sender 2004]; pyruvate (2 mM inhibitor in presence of 10 mM Mn2+, 8% inhibition) [Sender 2004]; succinate (2 mM inhibitor in presence of 10 mM Mn2+, 23% inhibition) [Sender 2004]; Zn2+ (0.5 mM inhibitor in presence of 1 mM Mn2+, complete inhibition) [Sender 2004]
KM in Lactococcus lactis: 0.52 mM for oxaloacetate [Sender 2004]
kcat in Lactococcus lactis: 3.5 s-1 for oxaloacetate [Sender 2004]; 20.26 s-1 for oxaloacetate [Sender 2004]
Variants in Lactococcus lactis: mutant [ILCitM (pFL3)] is constructed by double homologous recombination, during culture with citrate the growth rate of the mutant is lower than the willd type enzyme [Augagneur 2008]
pH optimum in Lactococcus lactis: 4.4 [Sender 2004]
pH range in Lactococcus lactis: 3.5-5.5 (pH 3.5: about 55% of maximal activity, pH 5.5: about 40% of maximal activity) [Sender 2004]
Temperature optimum in Lactococcus lactis: 50 °C [Sender 2004]
Temperature range in Lactococcus lactis: 58 °C (no activity above) [Sender 2004]
Cloning in Lactococcus lactis: expression in Escherichia coli M15 [Sender 2004]
Purification in Lactococcus lactis: recombinant [Sender 2004]
Names used in Lactococcus lactis: CitM [Augagneur 2008]

Protein in Pseudomonas aeruginosa: PA4872 (Q9HUU1) [Narayanan 2008]
Substrates and products in Pseudomonas aeruginosa: 3-methyloxaloacetate -> 2-oxobutanoate + CO2 [Narayanan 2008]; Oxaloacetate <=> Pyruvate + CO2 [Narayanan 2008]
Metals and ions in Pseudomonas aeruginosa: Mg2+ (cofactor) [Narayanan 2008]
Inhibitors (-) in Pseudomonas aeruginosa: 3,3-difluoroxaloacetate [Narayanan 2008]; Acetopyruvate [Narayanan 2008]; alpha-ketovalerate [Narayanan 2008]; oxalate [Narayanan 2008]; Phosphonopyruvate [Narayanan 2008]; pyruvate [Narayanan 2008]
Ki in Pseudomonas aeruginosa: 0.043 mM for oxalate [Narayanan 2008]; 0.45 mM for 3,3-difluoroxaloacetate [Narayanan 2008]; 1.09 mM for Acetopyruvate [Narayanan 2008]; 3 mM for Phosphonopyruvate [Narayanan 2008]; 6.7 mM for alpha-ketovalerate [Narayanan 2008]; 7.2 mM for pyruvate [Narayanan 2008]
KM in Pseudomonas aeruginosa: 0.087 mM for oxaloacetate (mutant enzyme Y212F, in 0.2 mM NADH, 5 mM MgCl2 and 50 mM K+HEPES (pH 7.5), at 25°C) [Narayanan 2008]; 0.63 mM for 3-methyloxaloacetate (wild type enzyme, in 0.2 mM NADH, 5 mM MgCl2 and 50 mM K+HEPES (pH 7.5), at 25°C) [Narayanan 2008]; 1.02 mM for oxaloacetate (mutant enzyme H235A, in 0.2 mM NADH, 5 mM MgCl2 and 50 mM K+HEPES (pH 7.5), at 25°C) [Narayanan 2008]; 2.2 mM for oxaloacetate (wild type enzyme, in 0.2 mM NADH, 5 mM MgCl2 and 50 mM K+HEPES (pH 7.5), at 25°C) [Narayanan 2008]; 2.5 mM for oxaloacetate (mutant enzyme H235Q, in 0.2 mM NADH, 5 mM MgCl2 and 50 mM K+HEPES (pH 7.5), at 25°C) [Narayanan 2008]
kcat in Pseudomonas aeruginosa: 250 s-1 for 3-methyloxaloacetate (in 0.2 mM NADH, 5 mM MgCl2 and 50 mM K+HEPES (pH 7.5), at 25°C) [Narayanan 2008]; 7500 s-1 for oxaloacetate (in 0.2 mM NADH, 5 mM MgCl2 and 50 mM K+HEPES (pH 7.5), at 25°C) [Narayanan 2008]
Variants in Pseudomonas aeruginosa: H235A (the kcat value for catalysis of oxaloacetate decarboxylation is less than an order of magnitude smaller compared to the wild type enzyme) [Narayanan 2008]; H235Q (the kcat value for catalysis of oxaloacetate decarboxylation is less than an order of magnitude smaller compared to the wild type enzyme) [Narayanan 2008]; Y212F (25fold reduction of the Km value compared to the wild type enzyme) [Narayanan 2008]
Subunits in Pseudomonas aeruginosa: dimer (dimer of dimers, X-ray crystallography) [Narayanan 2008]
Crystal structure in Pseudomonas aeruginosa: hanging drop vapour diffusion method, aliquots of 10 mg/ml protein in 5 mM MgCl2, 5 mM phosphonopyruvate and 10 mM NaHEPES (pH 7.0) mixed with equal volumes of reservoir solution containing 12% polyethylene glycol 20000 and 0.1 M MES (pH 6.0) [Narayanan 2008]
Cloning in Pseudomonas aeruginosa: expressed in Escherichia coli BL21 (DE3) cells [Narayanan 2008]
Purification in Pseudomonas aeruginosa: DEAE-cellulose column chromatography, phenyl-Sepharose columnn chromatography, and butyl-Sepharose column chromatography [Narayanan 2008]
Names used in Pseudomonas aeruginosa: PA4872 (member of the PEP mutase/isocitrate lyase superfamily) [Narayanan 2008]

References:
[Jetten 1995] Jetten, M.S.M.; Sinskey, A.J. Purification and properties of oxaloacetate decarboxylase from Corynebacterium glutamicum (1995), Antonie van Leeuwenhoek, 67, 221-227.
[Labrou 1999] Labrou, N.E.; Clonis, Y.D. Oxaloacetate decarboxylase from Pseudomonas stutzeri: purification and characterization (1999), Arch. Biochem. Biophys., 365, 17-24.
[Dahinden 2005b] Dahinden, P.; Pos, K.M.; Dimroth, P. Identification of a domain in the alpha-subunit of the oxaloacetate decarboxylase Na+ pump that accomplishes complex formation with the gamma-subunit (2005), FEBS J., 272, 846-855.
[Sender 2004] Sender, P.D.; Martin, M.G.; Peiru, S.; Magni, C. Characterization of an oxaloacetate decarboxylase that belongs to the malic enzyme family (2004), FEBS Lett., 570, 217-222.
[Narayanan 2008] Narayanan, B.C.; Niu, W.; Han, Y.; Zou, J.; Mariano, P.S.; Dunaway-Mariano, D.; Herzberg, O. Structure and function of PA4872 from Pseudomonas aeruginosa, a novel class of oxaloacetate decarboxylase from the PEP mutase/isocitrate lyase superfamily (2008), Biochemistry, 47, 167-182.
[Studer 2007] Studer, R.; Dahinden, P.; Wang, W.W.; Auchli, Y.; Li, X.D.; Dimroth, P. Crystal structure of the carboxyltransferase domain of the oxaloacetate decarboxylase Na+ pump from Vibrio cholerae (2007), J. Mol. Biol., 367, 547-557.
[Dharmarajan 2008] Dharmarajan, L.; Case, C.L.; Dunten, P.; Mukhopadhyay, B. Tyr235 of human cytosolic phosphoenolpyruvate carboxykinase influences catalysis through an anion-quadrupole interaction with phosphoenolpyruvate carboxylate (2008), FEBS J., 275, 5810-5819.
[Augagneur 2008] Augagneur, Y.; Garmyn, D.; Guzzo, J. Mutation of the oxaloacetate decarboxylase gene of Lactococcus lactis subsp. lactis impairs the growth during citrate metabolism (2008), J. Appl. Microbiol., 104, 260-268.
[Blancato 2008] Blancato, V.S.; Repizo, G.D.; Suarez, C.A.; Magni, C. Transcriptional regulation of the citrate gene cluster of Enterococcus faecalis involves the GntR family transcriptional activator CitO (2008), J. Bacteriol., 190, 7419-7430.
[Klaffl 2010] Klaffl, S.; Eikmanns, B.J. Genetic and functional analysis of the soluble oxaloacetate decarboxylase from Corynebacterium glutamicum (2010), J. Bacteriol., 192, 2604-2612.
[Ran 2011] Ran, T.; Wang, Y.; Xu, D.; Wang, W. Expression, purification, crystallization and preliminary crystallographic analysis of Cg1458: a novel oxaloacetate decarboxylase from Corynebacterium glutamicum (2011), Acta Crystallogr. Sect. F, 67, 968-970.
[Espariz 2011] Espariz, M.; Repizo, G.; Blancato, V.; Mortera, P.; Alarcon, S.; Magni, C. Identification of malic and soluble oxaloacetate decarboxylase enzymes in Enterococcus faecalis (2011), FEBS J., 278, 2140-2151.
[Balsera 2011] Balsera, M.; Buey, R.M.; Li, X.D. Quaternary structure of the oxaloacetate decarboxylase membrane complex and mechanistic relationships to pyruvate carboxylases (2011), J. Biol. Chem., 286, 9457-9467.
[Granjon 2010] Granjon, T.; Maniti, O.; Auchli, Y.; Dahinden, P.; Buchet, R.; Marcillat, O.; Dimroth, P. Structure-function relations in oxaloacetate decarboxylase complex. Fluorescence and infrared approaches to monitor oxomalonate and Na+ binding effect (2010), PLoS ONE, 5, e10935.
[Repizo 2013] Repizo, G.D.; Blancato, V.S.; Mortera, P.; Lolkema, J.S.; Magni, C. Biochemical and genetic characterization of the Enterococcus faecalis oxaloacetate decarboxylase complex (2013), Appl. Environ. Microbiol., 79, 2882-2890.
[Lietzan 2014] Lietzan, A.D.; St Maurice, M. Functionally diverse biotin-dependent enzymes with oxaloacetate decarboxylase activity (2014), Arch. Biochem. Biophys., 544, 75-86.
[Pircher 2015] Pircher, H.; von Grafenstein, S.; Diener, T.; Metzger, C.; Albertini, E.; Taferner, A.; Unterluggauer, H.; Kramer, C.; Liedl, K.R.; Jansen-Duerr, P. Identification of FAH domain-containing protein 1 (FAHD1) as oxaloacetate decarboxylase (2015), J. Biol. Chem., 290, 6755-6762 .
[Weiss 2018] Weiss, A.K.H.; Naschberger, A.; Loeffler, J.R.; Gstach, H.; Bowler, M.W.; Holzknecht, M.; Cappuccio, E.; Pittl, A.; Etemad, S.; Dunzendorfer-Matt, T.; Scheffzek, K.; Liedl, K.R.; Jansen-Duerr, P. Structural basis for the bi-functionality of human oxaloacetate decarboxylase FAHD1 (2018), Biochem. J., 475, 3561-3576 .